CymR regulon
Paenibacillus sp. JDR-2, RegPrecise 3

Biological process: Cysteine metabolism
Effector: O-acetyl-L-serine; CysK, cysteine synthetase
Regulator family: Rrf2
Regulator locus tag: Pjdr2_4358
Regulog: CymR - Bacillales
Regulator type: Transcription factor
Regulation mode: repressor
Size: 29 genes in 9 operons
Method: comparative genomics reconstruction; positions are relative to the first gene's start codon

Regulated operons:
- cysH. Site: AATAGCATATGAATTTACTTGGAATTA at -45 (score 5.2). Genes: cysH (Pjdr2_5647): Phosphoadenylyl-sulfate reductase (EC 1.8.4.8).
- ytmI-Pjdr2_5232-ytmL-ytmM-ytmN-Pjdr2_5228-ytnL-Pjdr2_5226-Pjdr2_5225-Pjdr2_5224. Site: TAATTCTTAGTAAGTTTATAGGAATTA at -55 (score 6.1). Genes: ytmI (Pjdr2_5233): Putative N-acetyltransferase; Pjdr2_5232: Extracellular solute-binding protein family 3; ytmL (Pjdr2_5231): Sulfur-containing amino acid ABC transporter (permease); ytmM (Pjdr2_5230): Sulfur-containing amino acid ABC transporter (permease); ytmN (Pjdr2_5229): Sulfur-containing amino-acid ABC transporter (ATP-binding protein); Pjdr2_5228: Luciferase-like monooxygenase; ytnL (Pjdr2_5227): Putative aminohydrolase; Pjdr2_5226: Hypothetical protein; Pjdr2_5225: Nitrilotriacetate monooxygenase protein component A; Pjdr2_5224: N-acyl-L-amino acid amidohydrolase.
- yhcL. Sites: AATTCCCCATAGAAATAGTCGGATTTA at -148 (score 5.1); TAATTCCAATCAAACAACTTGGATTAG at -41 (score 5). Genes: yhcL (Pjdr2_6037): Sodium-cystine symporter.
- ssuA-Pjdr2_0761-Pjdr2_0762. Site: TAAATCCGATTAAACAAATAAGTAAAG at -50 (score 5.2). Genes: ssuA (Pjdr2_0760): Aliphatic sulfonate ABC transporter (binding lipoprotein); Pjdr2_0761: Taurine dioxygenase; Pjdr2_0762: Stress responsive alpha-beta barrel domain protein.
- ssuB. Site: TAATTCCAACTATTCCAATAAGGAAAA at -70 (score 5.3). Genes: ssuB (Pjdr2_0756): Aliphatic sulfonate ABC transporter (ATP-binding protein).
- ssuB-ssuA-ssuC-ssuC-yxeK. Site: TAATTCCAAGTAAATCGGTGTGAAAAA at -53 (score 4.9). Genes: ssuB (Pjdr2_6187): Aliphatic sulfonate ABC transporter (ATP-binding protein); ssuA (Pjdr2_6186): Aliphatic sulfonate ABC transporter (binding lipoprotein); ssuC (Pjdr2_6185): aliphatic sulfonate ABC transporter (permease); ssuC (Pjdr2_6184): aliphatic sulfonate ABC transporter (permease); yxeK (Pjdr2_6183): Putative monooxygenase.
- yrrT-mccA-mccB. Site: TAAATCCGATTAATAAGGTTGGAAAAA at -105 (score 5.2). Genes: yrrT (Pjdr2_5106): SAM-dependent methyltransferase; mccA (Pjdr2_5105): Cystathionine beta-synthase (EC 4.2.1.22); mccB (Pjdr2_5104): Cystathionine gamma-lyase (EC 4.4.1.1).
- cysK. Site: AAAAACCAACTAAATTAGTCGGAATAA at -44 (score 5.7). Genes: cysK (Pjdr2_0074): Cysteine synthase (EC 2.5.1.47).
- subI-cysT-cysW-Pjdr2_4820. Site: CATAACCAACTAAACAGGTAGGAATAA at -96 (score 4.7). Genes: subI (Pjdr2_4823): Sulfate ABC transporter (sulfate-binding protein); cysT (Pjdr2_4822): Sulfate ABC transporter (permease); cysW (Pjdr2_4821): Sulfate ABC transporter (permease); Pjdr2_4820: Hypothetical protein.
